4 reactions in ModelSEED biochemistry, ordered through shared intermediates.

1. rxn24921 | RXN-8435.c | UDP-galactose + D-chiro-Inositol <=> UDP + H+ + 2-O-alpha-D-galactopyranosyl-D-chiro-inositol | EC 2.4.1.-; dG'0 -0.9 +/- 0.6 kcal/mol (eQuilibrator)
2. rxn24922 | RXN-8436.c | 2-O-alpha-D-galactopyranosyl-D-chiro-inositol + Galactosides <=> O-alpha-D-galactopyranosyl-(1->6)-O-alpha-D-galactopyranosyl-(1->2)-1D-chiro-inositol
3. rxn24923 | RXN-8437.c | O-alpha-D-galactopyranosyl-(1->6)-O-alpha-D-galactopyranosyl-(1->2)-1D-chiro-inositol + Galactosides <=> fagopyritol B3
4. rxn42867 | unnamed reaction | D-chiro-Inositol + UDP-D-galactopyranose <=> UDP + H+ + 2-O-alpha-D-galactopyranosyl-D-chiro-inositol | dG'0 -1.5 +/- 0.5 kcal/mol (eQuilibrator)

The MetaCyc pathway above is B series fagopyritols biosynthesis.
Classes: Cyclitol Degradation; Sugar Derivative Biosynthesis; Sugar Derivative Degradation; Secondary Metabolite Degradation; Degradation/Utilization/Assimilation; Secondary Metabolite Biosynthesis